vinyl fluoride
Rattus norvegicus, Comparative Toxicogenomics Database, MeSH C016829

Vinyl fluoride results in increased expression of mRNA:
- Mpg (PMID 10882851)

Interactions in context:
- [Ethanol results in increased activity of CYP2E1 protein] which results in increased metabolism of vinyl fluoride (PMID 9073601)
- [Fomepizole results in decreased activity of CYP2E1 protein] which results in decreased uptake of vinyl fluoride (PMID 9073601)
